Curated chemical-gene interactions, Comparative Toxicogenomics Database
Organism: organism not stated

The compound results in decreased susceptibility to protein:
- NGF (PMID 21981408)

The compound results in increased oxidation of protein:
- RAC1 (PMID 17128987)

Interactions in context:
- 4-(4-fluorophenyl)-2-(4-hydroxyphenyl)-5-(4-pyridyl)imidazole affects the reaction [BIRC5 protein results in decreased susceptibility to the compound] (PMID 20708607)
- the compound inhibits the reaction [NGF protein results in increased expression of GAP43 protein] (PMID 21981408)
- [Magnesium Sulfate co-treated with Calcium Gluconate] inhibits the reaction [the compound inhibits the reaction [NGF protein results in increased transport of Calcium]] (PMID 21981408)
- [Magnesium Sulfate co-treated with Calcium Gluconate] inhibits the reaction [the compound results in decreased susceptibility to NGF protein] (PMID 21981408)
- the compound inhibits the reaction [NGF protein results in increased transport of Calcium] (PMID 21981408)

Effects on cell and tissue processes:
- the compound promotes the reaction [Fluorouracil results in increased apoptotic process] (PMID 19934304)
- the compound results in increased apoptotic process (PMID 19934304)

Compound: Oxaliplatin (MeSH D000077150)
